Organism: Saccharomyces cerevisiae S288C

Components:
- CMD1 (Calmodulin, UniProt P06787)
- SPC110 (Spindle pole body component 110, UniProt P32380)
- SPC29 (Spindle pole component 29, UniProt P33419)
- SPC42 (Spindle pole body component SPC42, UniProt P36094)

Evidence: biological system reconstruction evidence based on inference from background scientific knowledge used in manual assertion (ECO:0005547)
References: PMID 22491889

Complex: Spindle pole body central plaque complex
Complex Portal accession: CPX-1419
Also called: SPC110 complex

Component of the spindle pole body, which is responsible for the nucleation and organisation of microtubules within the cell, thus playing a role in chromosome segregation in mitosis and meiosis and controlling cytoplasmic interphase microtubules.

Properties: The spindle pole body (SPB) consists of a series of stacked layers embedded in the nuclear envelope. The inner plaque is the area where the microtubules dock to the SPB and harbors the gamma-tubulin small complex (CPX-1198) and the N-terminus of SPC110. The central plaque and the Intermediate layer 2 (IL2) layer are the two core layers. This core is composed of 5 proteins. SPC29 and CMD1 reside in the central plaque. SPC42 is thought to begin within the central plaque, but terminate in the IL2 layer. The C-terminus of SPC110 is in the central plaque where it binds CMD1. The C-terminus of CNM67 lies in the IL2 layer where it binds SPC42 and links the SPB core to the outer plaque. The outer plaque is the cytoplasmic boundary of the SPB where the astral microtubules nucleate from a second region of gamma-tubulin.

Gene Ontology: structural constituent of cytoskeleton (GO:0005200); central plaque of spindle pole body (GO:0005823); regulation of microtubule nucleation (GO:0010968)